Relations of Homo sapiens CCDC39 in Comparative Toxicogenomics Database, through Pathway Commons

CCDC39 is affected by aflatoxin B1 [PMID 27153756]; auramine O [PMID 28722353]; decabromodiphenyl ether [PMID 24834073]; ethylparaben [PMID 37690743]; trichostatin A [PMID 24935251]; urethane [PMID 28818685]; valproic acid [PMID 28001369].